Signed pathway graph from Reactome. Organism: Homo sapiens.

- Electrogenic Na+/Pi cotransporters activates or gives rise to (+) phosphate
- SLC34A3 activates or gives rise to (+) phosphate
- Na+ activates or gives rise to (+) Na+; phosphate
- phosphate activates or gives rise to (+) Na+; phosphate

Genes (1): SLC34A3

Pathway: Type II Na+/Pi cotransporters